Left side:
- 2-O-hexadecanoyl-alpha,alpha-trehalose [2-O-palmitoyl-α,α-trehalose]: CHEBI:84041; formula C28H52O12, charge 0; SMILES CCCCCCCCCCCCCCCC(=O)O[C@H]1[C@@H](O[C@H]2O[C@H](CO)[C@@H](O)[C@H](O)[C@H]2O)O[C@H](CO)[C@@H](O)[C@@H]1O
- hexadecanoyl-CoA [palmitoyl-CoA(4−)]: CHEBI:57379; formula C37H62N7O17P3S, charge -4; SMILES CCCCCCCCCCCCCCCC(=O)SCCNC(=O)CCNC(=O)[C@H](O)C(C)(C)COP(=O)([O-])OP(=O)([O-])OC[C@H]1O[C@@H](n2cnc3c(N)ncnc32)[C@H](O)[C@@H]1OP(=O)([O-])[O-]
Right side:
- 2-O,3-O-dihexadecanoyl-alpha,alpha-trehalose [2,3-dipalmitoyl-α,α-trehalose]: CHEBI:84042; formula C44H82O13, charge 0; SMILES CCCCCCCCCCCCCCCC(=O)O[C@H]1[C@@H](O[C@H]2O[C@H](CO)[C@@H](O)[C@H](O)[C@H]2O)O[C@H](CO)[C@@H](O)[C@@H]1OC(=O)CCCCCCCCCCCCCCC
- CoA [coenzyme A(4−)]: CHEBI:57287; formula C21H32N7O16P3S, charge -4; SMILES CC(C)(COP(=O)([O-])OP(=O)([O-])OC[C@H]1O[C@@H](n2cnc3c(N)ncnc32)[C@H](O)[C@@H]1OP(=O)([O-])[O-])[C@@H](O)C(=O)NCCC(=O)NCCS
Reaction SMILES (left to right): CCCCCCCCCCCCCCCC(=O)O[C@H]1[C@@H](O[C@H]2O[C@H](CO)[C@@H](O)[C@H](O)[C@H]2O)O[C@H](CO)[C@@H](O)[C@@H]1O.CCCCCCCCCCCCCCCC(=O)SCCNC(=O)CCNC(=O)[C@H](O)C(C)(C)COP(=O)([O-])OP(=O)([O-])OC[C@H]1O[C@@H](N2C=NC3=C2N=CN=C3N)[C@H](O)[C@@H]1OP(=O)([O-])[O-]>>CCCCCCCCCCCCCCCC(=O)O[C@H]1[C@@H](O[C@H]2O[C@H](CO)[C@@H](O)[C@H](O)[C@H]2O)O[C@H](CO)[C@@H](O)[C@@H]1OC(=O)CCCCCCCCCCCCCCC.CC(C)(COP(=O)([O-])OP(=O)([O-])OC[C@H]1O[C@@H](N2C=NC3=C2N=CN=C3N)[C@H](O)[C@@H]1OP(=O)([O-])[O-])[C@@H](O)C(=O)NCCC(=O)NCCS
Status: approved, chemically balanced.

Enzymes curated in Swiss-Prot (2 proteins, 2 organisms):
- Mycobacterium tuberculosis (strain ATCC 25618 / H37Rv): papA3, Acyltransferase PapA3 (P9WIK5; physiological direction left-to-right; experimental; PMID:19276083)
- Mycobacterium tuberculosis (strain CDC 1551 / Oshkosh): papA3, Acyltransferase PapA3 (P9WIK4; physiological direction left-to-right; by similarity)

Literature: PMID:19276083

These participants make up RHEA:44056: 2-O-hexadecanoyl-alpha,alpha-trehalose + hexadecanoyl-CoA = 2-O,3-O-dihexadecanoyl-alpha,alpha-trehalose + CoA
